Target: lysine demethylase 5C
Class: enzyme
Family: Histone demethylases
Genes: human KDM5C; mouse Kdm5c; rat Kdm5c

Ligands:
1. GSK-J1 (inhibitor, inhibition; pIC50 6.3; human; PMID 25279926)
2. GSK-J4 (inhibitor, inhibition; pIC50 4.8; human; PMID 25279926)
3. IOX2 (inhibitor, inhibition; pIC50 6.8; human; PMID 23683440)
4. PBIT (inhibitor, inhibition; pIC50 5.3; human; PMID 23408432)